Procyanidin B2 Alleviates Heat-Induced Oxidative Stress through the Nrf2 Pathway in Bovine Mammary Epithelial Cells
Procyanidin B2 Alleviates Heat-Induced Oxidative Stress through the Nrf2 Pathway in Bovine Mammary Epithelial Cells. Hongzhuang Wang, et al. Int J Mol Sci. 2022 Jul;23(14):7769. PMC9316217, F9

PB2 protects MAC-T cells against heat-induced oxidative stress and inflammatory response, predominantly via Nrf2 signaling pathway.

Text mining of the figure suggests these Homo sapiens genes: CAT, TNF, IL1B
